Cytidine
Homo sapiens, Comparative Toxicogenomics Database, MeSH D003562

Interactions in context:
- Cytidine inhibits the reaction [teriflunomide results in increased expression of GYPA protein] (PMID 12181422)
- Cytidine inhibits the reaction [SLC28A1 protein results in increased uptake of Uridine] (PMID 9124315)
- SLC28A1 protein results in increased transport of Cytidine (PMID 10772724)

Effects on cell and tissue processes:
- Cytidine results in increased apoptotic process, in Hep G2 Cells (PMID 16419169)
- [[Cadmium Chloride results in increased abundance of Cadmium] which affects nucleotide metabolic process] which results in decreased abundance of Cytidine, in Adipocytes, Cells, Cultured (PMID 35301059)
- [Ribavirin affects pyrimidine nucleoside metabolic process] which results in increased abundance of Cytidine, in Lung, Cell Line, Tumor (PMID 36529159)
